EC 3.2.1.80: fructan beta-fructosidase (BRENDA) (part 3 of 5)
Reaction: Hydrolysis of terminal, non-reducing (2->1)- and (2->6)-linked beta-D-fructofuranose residues in fructans

Function:
- AoEH4b contains three important amino acid residues, Asp57, Asp182, and Glu236 that are essential for enzymatic reaction catalysis and are conserved in the GH32 family; Asparagus officinalis [Ueno 2018]
- the Ht1-FEH III sequence harbors three conserved amino acid motifs (S/NDPNG, FRDP, and ECPD) and four potential N-glycosylation sites; Helianthus tuberosus [Zhan 2018]
- evolution (Wfh-sm3 is an enzyme that is able to hydrolyze almost all components of fructan that has accumulated in hardened wheat tissues); Triticum aestivum [Meguro-Maoka 2016]
- evolution (phylogenetic analysis of deduced amino acid sequences of plant fructan metabolism genes); Helianthus tuberosus [Zhan 2018]
- evolution (the enzyme belongs to group I of glycosyl hydrolase famiyl 32, GH32, phylogenetic analysis, overview); Lolium perenne [Lothier 2014]
- evolution (the enzyme belongs to the glycosyl hydrolase family 32, GH32); Asparagus officinalis [Ueno 2018]
- metabolism (regulation during development of fructan exohydrolases, overview); Lolium perenne [Lothier 2014]
- metabolism (regulation of the expression of FEH genes is a crucial factor for overwintering ability of fructan-accumulating cereals andgrasses. The coordinated expression of FEH genes in wheat is related to the regulation of water-soluble carbohydrate accumulation from autumn to early winter and fructan consumption under snow cover as well as energy supply. Wheat FEHs also play an important role in the varietal difference in freezing tolerance and snow mold resistance); Triticum aestivum [Meguro-Maoka 2016]
- metabolism (the coordinated expression of FEH genes in wheat is related to the regulation of water-soluble carbohydrate accumulation from autumn to early winter and fructan consumption under snow cover as well as energy supply. Wheat FEHs also play an important role in the varietal difference in freezing tolerance and snow mold resistance. Regulation of the expression of FEH genes is a crucial factor for overwintering ability of fructan-accumulating cereals and grasses); Triticum aestivum [Meguro-Maoka 2016]
- physiological function (fructan exohydrolase, FEH, gene plays a key role in fructan metabolism associated with wintering ability, especially for snow mold resistance. Enzyme Wfh-sm3 is able to hydrolyze almost all components of fructan that has accumulated in hardened wheat tissues. The expression of wfh-sm3 may regulate fructan metabolism associated with tolerance for wintering stresses); Triticum aestivum [Meguro-Maoka 2016]
- physiological function (the enzyme is involved in the complex regulation of fructan breakdown in defoliated grassland species, which is a major forage grass species and accumulates fructans, mainly composed of beta(2,6)-linked fructose units. Fructans are mobilized through strongly increased activities of fructan exohydrolases); Lolium perenne [Lothier 2014]
- physiological function (the third member of the Ht1-FEH family in Jerusalem artichoke, i.e., Ht1-FEH III, not only demonstrates hydrolysis activity towards beta-(2->1)-linked fructans and beta-(2->6)-linked levan, but also towards sucrose); Helianthus tuberosus [Zhan 2018]
- physiological function (unlike other 1-FEHs, the enzyme shows minimal hydrolysis of 1-kestose but efficiently hydrolyzes neokestose and inulin-type fructans. The carbohydrates in storage Asparagus officinalis roots are inulin- and inulin neoseries-type fructans); Asparagus officinalis [Ueno 2018]
- physiological function (unlike other 1-FEHs, these enzymes shows minimal hydrolysis of 1-kestose but efficiently hydrolyzes neokestose and inulin-type fructans. The carbohydrates in storage Asparagus officinalis roots are inulin- and inulin neoseries-type fructans); Asparagus officinalis [Ueno 2018]

Expression:
- down-regulated (15% (w/v) PEG treatments slightly inhibit the expression of isoform 1-FEH II in tubers); Helianthus tuberosus [Xu 2015]
- up-regulated (enzyme expression and activity are increased during cold treatment (6°C at day/2°C at night for 1-14 days)); Lolium perenne [Gasperl 2015]
- up-regulated (enzyme expression increases during low-temperature storage at 2°C from 0 to 9 days, and subsequently decreases. The expression also increases during harvest time from 14 to 70 days); Asparagus officinalis [Ueno 2018]
- up-regulated (in the stubble of seedlings and in young haplocorms from adult timothy plants, enzyme transcripts are significantly increased within 3 h of defoliation); Phleum pratense [Tamura 2011]
- up-regulated (isoform 1-FEH I transcripts accumulate to high levels in the developing leaves and stems of artichoke. The level of the isoform transcript is significantly increased in the stems and tubers of 100 mM NaCl-treated plants); Helianthus tuberosus [Xu 2015]
- up-regulated (the expression levels of isoform 1-FEH II increase in tubers during tuber sprouting. The level of the isoform transcript is significantly increased in the stems and tubers of 100 mM NaCl-treated plants); Helianthus tuberosus [Xu 2015]

Localisation:
- the enzyme is unexpectedly related to cell-wall invertases, although a vacuolar localization is proposed; Cichorium intybus [Van den Ende 2001]
- the enzyme is unexpectedly related to cell-wall invertases, although all other data suggest a vacuolar localization; Cichorium intybus [Van den Ende 2000]
- extracellular; Aspergillus fumigatus, Aspergillus awamori, Penicillium sp., Alternaria alternata, Bacillus sp. (in: Bacteria), Kluyveromyces marxianus, Penicillium janczewskii [Gill 2004, Kulminskaya 2003, Moriyama 2002, Hamdy 2002, Uzunova 2001, Nagem 2004, Singh 2007a, Singh 2008, Moriyama 2007, Singh 2007b, Pessoni 2007]
- extracellular (fermented broth); Papiliotrema aurea [Sheng 2008]
- vacuole; Helianthus tuberosus, Hordeum vulgare [Frehner 1984, Henson 1998]

Source tissue:
- no activity in leaves; Triticum aestivum [Kawakami 2005]
- the transcript levels of the 6&1-FEH in crown tissues slightly increase until snow cover and then decrease under persistent snow cover, while those in leaf tissues appear to be constant. The levels are higher in PI 173438, a snow mold-resistant cultivar. Seasonal changes in mRNA levels of FEH genes (1-FEH, 6-KEH, 6&1-FEH, 6-FEH, Wfh-sm3) in crown and leaf tissues of winter wheat sampled in the field from autumn to spring (2009/2010), overview; Triticum aestivum [Meguro-Maoka 2016]
- the transcript levels of wfh-sm3 are low in snow mold-resistant cultivars (e.g. PI 173438) that accumulate high levels of fructan. Seasonal changes in the expression of wfh-sm3. Gene wfh-sm3 is correlated with those changes in fructan contents. Seasonal changes in mRNA levels of FEH genes (1-FEH, 6-KEH, 6&1-FEH, 6-FEH, Wfh-sm3) in crown and leaf tissues of winter wheat sampled in the field from autumn to spring (2009/2010), overview. Transcript levels of the gene wfh-sm3, in crown and leaf tissues are suddenly repressed in November and increase under snow cover until early February in crown tissues and until early January in leaf tissues followed by downregulation toward the end of snow cover. The changes in transcript levels of wfh-sm3 only coincide with changes in polysaccharide content in wheat tissues. The transcript levels in crown tissues of cv. PI 173438 are lower in autumn and winter than those in other cultivar; Triticum aestivum [Meguro-Maoka 2016]
- culture filtrate; Penicillium sp., Alternaria alternata, Penicillium janczewskii [Moriyama 2002, Hamdy 2002, Pessoni 2007]
- culture medium; Aspergillus awamori, Kluyveromyces marxianus [Kulminskaya 2003, Singh 2007a]
- culture supernatant; Bacillus sp. (in: Bacteria) [Uzunova 2001]
- culture supernatant (optimization of medium and process parameters for the production of inulinase); Kluyveromyces marxianus [Singh 2007a]
- culture supernatant (the optimal medium for inulinase production is seawater containing 4.0% (w/v) inulin and 0.5% (w/v) yeast extract, while the optimal cultivation conditions for inulinase production were pH 8.0, 28°C and 170 rpm); Meyerozyma guilliermondii [Gong 2007]
- epicotyl; Triticum aestivum [Kawakami 2005]
- leaf; Cichorium intybus, Lolium perenne, Triticum aestivum, Helianthus tuberosus [Van den Ende 2001, Lothier 2007, Kawakami 2012, Xu 2015, Meguro-Maoka 2016]
- leaf (enzyme expression analysis of isozymes under different water conditions, overview); Triticum aestivum [Zhang 2009]
- leaf (following defoliation, during fructan breakdown, the enzyme transcript level decreases in elongating leaf bases and in mature leaf sheaths in parallel to increased total fructan exohydrolase activities); Lolium perenne [Lothier 2014]
- mycelium (transcription level of inuD increases 3260fold in inulin-grown mycelia. Glucose exerts a strong carbon catabolite repression on the expression of inuD); Penicillium sp. [Moriyama 2006]
- plant crown; Phleum pratense, Triticum aestivum [Tamura 2011, Meguro-Maoka 2016]
- rhizophore (1-FEH activity is high only in induced sprouting); Vernonia herbacea [Portes 2006]
- rhizophore (spatial and temporal distribution, mainly in the distal region of the rhizophore at vegetative phase and in the proximal region at sprouting phase); Vernonia herbacea [Portes 2006]
- root; Beta vulgaris, Smallanthus sonchifolius, Lolium perenne, Asparagus officinalis [Van den Ende 2003, Narai-Kanayama 2007, Lothier 2014, Ueno 2018]
- root (forced roots); Cichorium intybus [Van den Ende 2001]
- root (in field-grown roots throughout autumn, highly expression in cold-induced roots and only low expression in forced roots); Cichorium intybus [Van den Ende 2000]
- stem; Helianthus tuberosus [Xu 2015]
- stem (comparison of activities during stem development); Triticum aestivum [Van Den Ende 2003]
- stem (stubble); Lolium perenne [Lothier 2014]
- tuber; Helianthus tuberosus [Frehner 1984, Xu 2015]

Post-translational modification:
- glycoprotein; Aspergillus ficuum, Cichorium intybus, Aspergillus awamori, Kluyveromyces marxianus [Jing 2003, Verhaest 2005, Nagem 2004, Arrizon 2011]
- glycoprotein (glycosylation of 1-FEH IIa affects overall enzyme activity); Cichorium intybus [Le Roy 2007a]
- glycoprotein (hyper-glycosylated protein); Bacillus subtilis [Martel 2011]
- glycoprotein (isoform 1-FEH I has seven potential N-glycosylation sites); Helianthus tuberosus [Xu 2015]
- glycoprotein (isoform 1-FEH II has four potential N-glycosylation sites); Helianthus tuberosus [Xu 2015]
- glycoprotein (removal of N-linked oligosaccharides by endoglycoside H treatment); Thermotoga maritima [Martinez 2014]
- glycoprotein (the Ht1-FEH III sequence harbors four potential N-glycosylation sites); Helianthus tuberosus [Zhan 2018]
- glycoprotein (the amino acid sequence contains four putative N-glycosylation sites (N-X-S/T). Deglycosylation of recombinant AoEH4 by PNGase F); Asparagus officinalis [Ueno 2018]
- no modification; Aspergillus awamori, Penicillium sp., Alternaria alternata, Aspergillus niger, Bacillus sp. (in: Bacteria) [Kulminskaya 2003, Moriyama 2002, Hamdy 2002, Zhang 2004, Uzunova 2001]

Variants:
- a D239A mutant of cell wall invertase 1 acts as a 1-FEH, preferentially degrading 1-kestose; Arabidopsis thaliana [Le Roy 2007b]
- immobilisation of the purified recombinant N-glycosylated enzyme designed to incorporate the optimal amount of protein/activity per surface area of aldehyde-activated glyoxyl-resin at pH 8.0-10.0, method overview; Thermotoga maritima [Martinez 2014]
- the internal region D' encoding the 157-amino-acid sequence in the Penicillium exoinulinase gene inuD cDNA is inserted into the site between the nucleotides 897 and 898 of the Aspergillus niger exoinulinase gene inuE cDNA. The resultant inuE:D' fusion is expressed in Pichia pastoris. The Km-value of the secreted hybrid enzyme InuE:D' for inulin hydrolysis is about 1/15 that of the Aspergillus niger InuE, whereas its kcat value does not differ greatly from that of the InuE; Penicillium sp. [Moriyama 2007]
- E201Q (inactive); Cichorium intybus [Verhaest 2007]
- P294N (mutant with an introduced N-glycosylation site near the inulin-binding cleft, shows highly decreased activity against higher DP inulin. The introduction of a glycosyl chain most probably blocks the cleft and prevents inulin binding and degradation); Cichorium intybus [Le Roy 2007a]
- P294N (shows highly decreased activity against inulin); Cichorium intybus [Le Roy 2007a]
- S101L (inactive); Cichorium intybus [Verhaest 2007]
- S101L (no inhibition by sucrose); Cichorium intybus [Verhaest 2007]
- S101L (strongly increased sucrose-hydrolysing activity compared with the wild-type enzym at high sucrose concentrations. At a very low substrate concentration (5 mm), the introduced sucrose hydrolysing activity is small compared with the activities towards the preferential 1-FEH IIa substrates 1-kestose and inulin); Cichorium intybus [Le Roy 2008]
- W82L (inactive); Cichorium intybus [Verhaest 2007]
- W82L (no inhibition by sucrose); Cichorium intybus [Verhaest 2007]

Subunits:
- x * 110000, InuE:D' hybrid, SDS-PAGE; Penicillium sp. [Moriyama 2007]
- x * 127000, SDS-PAGE; Streptococcus mutans [Igarashi 1992]
- x * 140000, SDS-PAGE; Streptococcus mutans [Burne 1987]
- x * 33000, SDS-PAGE; Hordeum vulgare [Henson 1998]
- x * 43000, SDS-PAGE; Avena sativa [Henson 1996]
- x * 50000, deglycosylated recombinant enzyme, SDS-PAGE; Thermotoga maritima [Martinez 2014]
- x * 62800, isoform 1-FEH I, calculated from amino acid sequence; Helianthus tuberosus [Xu 2015]
- x * 63400, calculated from amino acid sequence; Phleum pratense [Tamura 2011]
- x * 64700, recombinant His-tagged enzyme, SDS-PAGE; Helianthus tuberosus [Zhan 2018]
- x * 65100, isoform 1-FEH II, calculated from amino acid sequence; Helianthus tuberosus [Xu 2015]
- x * 65666, calculated from amino acid sequence; Arctium lappa [Ueno 2011]
- x * 73924, InuE:D' hybrid, calculated from sequence; Penicillium sp. [Moriyama 2007]
- x * 78000, SDS-PAGE; Phleum pratense [Tamura 2011]
- x * 80000, SDS-PAGE; Arctium lappa [Ueno 2011]
- x * 90000, isoform 1-FEH I, SDS-PAGE; Helianthus tuberosus [Xu 2015]
- x * 90000, isoform 1-FEH II, SDS-PAGE; Helianthus tuberosus [Xu 2015]
- dimer (2 * 63310, sequence calculation, 2 * 59925, recombinant mature enzyme, sequence calculation, 2 * 76000, glycosylated native enzyme, SDS-PAGE, 2 * 60000, deglycosylated recombinant enzyme, SDS-PAGE); Asparagus officinalis [Ueno 2018]
- heterotrimer (1 * 66000 + 1 * 62700 + 1 * 59400, SDS-PAGE); Aspergillus fumigatus [Gill 2004]
- homodimer (2 * 125000, SDS-PAGE); Kluyveromyces marxianus [Arrizon 2011]
- monomer (1 * 125000, SDS-PAGE); Lactiplantibacillus pentosus [Paludan-Muller 2002]
- monomer (1 * 64000, SDS-PAGE); Cichorium intybus [Van den Ende 2001]
- monomer (1 * 70000, SDS-PAGE); Triticum aestivum [Van Den Ende 2003]
- monomer (1 * 80000, SDS-PAGE); Penicillium janczewskii [Pessoni 2007]

Molecular weight:
- 110000 Da (x * 110000, InuE:D hybrid, SDS-PAGE); Penicillium sp. [Moriyama 2007]
- 115000 Da (gel filtration); Alternaria alternata [Hamdy 2002]
- 125000 Da (1 * 125000, SDS-PAGE); Lactiplantibacillus pentosus [Paludan-Muller 2002]
- 125000 Da (2 * 125000, SDS-PAGE); Kluyveromyces marxianus [Arrizon 2011]
- 126000 Da (gel filtration); Lactiplantibacillus pentosus [Paludan-Muller 2002]
- 127000 Da (x * 127000, SDS-PAGE); Streptococcus mutans [Igarashi 1992]
- 130000 Da (native enzyme, gel filtration); Asparagus officinalis [Ueno 2018]
- 140000 Da (x * 140000, SDS-PAGE); Streptococcus mutans [Burne 1987]
- 150000-200000 Da (gel filtration); Bacillus subtilis [Martel 2011]
- 176500 Da (native PAGE); Aspergillus fumigatus [Gill 2004]
- 200000 Da (gel filtration); Aspergillus fumigatus [Gill 2004]
- 250000 Da (gel filtration); Kluyveromyces marxianus [Arrizon 2011]
- 33000 Da (x * 33000, SDS-PAGE); Hordeum vulgare [Henson 1998]
- 43000 Da (x * 43000, SDS-PAGE); Avena sativa [Henson 1996]
- 50000 Da (x * 50000, deglycosylated recombinant enzyme, SDS-PAGE); Thermotoga maritima [Martinez 2014]
- 59400 Da (1 * 66000 + 1 * 62700 + 1 * 59400, SDS-PAGE); Aspergillus fumigatus [Gill 2004]
- 60000 Da (after purification, analyzed by SDS-PAGE); Papiliotrema aurea [Sheng 2008]
- 60000 Da (gel-filtration); Cichorium intybus [De Roover 1999]
- 62700 Da (1 * 66000 + 1 * 62700 + 1 * 59400, SDS-PAGE); Aspergillus fumigatus [Gill 2004]
- 63000 Da (SDS-PAGE); Aspergillus ficuum [Mutanda 2009]
- 63400 Da (x * 63400, calculated from amino acid sequence); Phleum pratense [Tamura 2011]
- 64000 Da (1 * 64000, SDS-PAGE); Cichorium intybus [Van den Ende 2001]
- 64000 Da (SDS-PAGE); Cichorium intybus [De Roover 1999]
- 65666 Da (x * 65666, calculated from amino acid sequence); Arctium lappa [Ueno 2011]
- 66000 Da (1 * 66000 + 1 * 62700 + 1 * 59400, SDS-PAGE); Aspergillus fumigatus [Gill 2004]
- 70000 Da (1 * 70000, SDS-PAGE); Triticum aestivum [Van Den Ende 2003]
- 70000 Da (SDS-PAGE); Triticum aestivum [Van Riet 2006]
- 73924 Da (x * 73924, InuE:D hybrid, calculated from sequence); Penicillium sp. [Moriyama 2007]
- 74520 Da (calculation from sequence of amino acid); Penicillium sp. [Moriyama 2002]
- 78000 Da (x * 78000, SDS-PAGE); Phleum pratense [Tamura 2011]
- 80000 Da (gel filtration, non-denaturing PAGE); Penicillium janczewskii [Pessoni 2007]
- 80000 Da (x * 80000, SDS-PAGE); Arctium lappa [Ueno 2011]
- 81000 Da (SDS-PAGE); Penicillium sp. [Moriyama 2002]
- 83000 Da (SDS-PAGE); Aspergillus niger [Zhang 2004]
- 83000-85000 Da (gel filtration, SDS-PAGE); Streptococcus salivarius [Takahashi 1985]

pH optimum:
- 4; Paenibacillus amylolyticus [Shi 2019]
- 4 (at 40ºC); Penicillium sp. [Moriyama 2002]
- 4 (substrate: inulin or sucrose, recombinant enzyme InuE); Penicillium sp. [Moriyama 2007]
- 4-5.5; Penicillium janczewskii [Pessoni 2007]
- 4-6.5 (for Agave tequilana fructan as substrate, the enzymatic activity is constant from pH 4.0 to 6.5); Kluyveromyces marxianus [Arrizon 2011]
- 4.5 (at 55ºC); Aspergillus niger [Zhang 2004]
- 4.5 (at 55ÂșC, enzyme retains only 90% of its activity); Alternaria alternata [Hamdy 2002]
- 4.5 (substrate: inulin and sucrose, InuE:D' hybrid); Penicillium sp. [Moriyama 2007]
- 4.5 (sucrose); Streptococcus mutans [Burne 1987]
- 4.5-5 (using levan as substrate); Kluyveromyces marxianus [Arrizon 2011]
- 4.5-5.5 (both isoforms w1 and w2); Triticum aestivum [Van Den Ende 2003]
- 4.5-5.5 (neokestin); Avena sativa [Henson 1996]
- 5; Debaryomyces hansenii, Papiliotrema aurea, Helianthus tuberosus [Gao 2007, Sheng 2008, Zhan 2018]
- 5 (assay at); Asparagus officinalis [Ueno 2018]
- 5 (sucrose); Streptococcus mutans [Igarashi 1992]
- 5 (using inulin, Actilight and sucrose as substrates); Kluyveromyces marxianus [Arrizon 2011]
- 5-5.5 (inulin); Cichorium intybus [De Roover 1999]
- 5.4; Aspergillus ficuum [Mutanda 2009]
- 5.5; Aspergillus fumigatus, Lactiplantibacillus pentosus, Lolium perenne, Kluyveromyces marxianus, Phleum pratense, Thermotoga maritima [Gill 2004, Paludan-Muller 2002, Lothier 2007, Singh 2007b, Tamura 2011, Martinez 2014]
- 5.5 (fructan polymers); Streptococcus mutans [Burne 1987]
- 5.5 (levan); Streptococcus mutans [Igarashi 1992]
- 5.8; Arctium lappa [Ueno 2011]
- 6; Meyerozyma guilliermondii, Helianthus tuberosus [Gao 2007, Xu 2015]
- 6 (crude inulinase); Meyerozyma guilliermondii [Gong 2007]
- 6 (linulin); Streptococcus mutans [Igarashi 1992]
- 6.5-7 (at pH 8.0, 58% of maximal activity); Bacillus sp. (in: Bacteria) [Uzunova 2001]
- 7; Streptococcus salivarius [Takahashi 1985]

References:
[Burne 1987] Burne, R.A.; Schilling, K.; Bowen, W.H.; Yasbin, R.E. Expression, purification, and characterization of an exo-beta-D-fructosidase of Streptococcus mutans (1987), J. Bacteriol., 169, 4507-4517.
[Takahashi 1985] Takahashi, N.; Mizuno, F.; Takamori, K. Purification and preliminary characterization of exo-beta-D-fructosidase in Streptococcus salivarius KTA-19 (1985), Infect. Immun., 47, 271-276.
[Frehner 1984] Frehner, M.; Keller, F.; Wiemken, A. Localisation of fructan metabolism in the vacuoles isolated from protoplasts of jerusalem artichoke tubers (Helianthus tuberosus L.) (1984), J. Plant Physiol., 116, 197-208.
[Igarashi 1992] Igarashi, T.; Yakamoto, A.; Goto, N. Characterization of an exo-beta-D-fructosidase from Streptococcus mutants ingbritt (1992), Microbiol. Immunol., 36, 643-647.
[Henson 1996] Henson, C.A.; Livingston III, D.P. Purification and characterization of an oat fructan exohydrolase that preferentially hydrolyzes beta-2,6-fructans (1996), Plant Physiol., 110, 639-644.
[Henson 1998] Henson, C.A.; Livingston III, D.P. Characterization of a fructan exohydrolase purified from barley stems that hydrolyzes multiple fructofuranosidic linkages (1998), Plant Physiol. Biochem., 36, 715-720.
[De Roover 1999] De Roover, J.; Van Laere, A.; De Winter, M.; Timmermanns, J.W.; Van den Ende, W. Purification and properties of a second fructan exohydrolase from the roots of Chicorium intybus (1999), Physiol. Plant., 106, 28-34.
[Gill 2004] Gill, P.K.; Manhas, R.K.; Singh, J.; Singh, P. Purification and characterization of an exoinulinase from Aspergillus fumigatus (2004), Appl. Biochem. Biotechnol., 117, 19-32.
[Kulminskaya 2003] Kulminskaya, A.A.; Arand, M.; Eneyskaya, E.V.; Ivanen, D.R.; Shabalin, K.A.; Shishlyannikov, S.M.; Saveliev, A.N.; Korneeva, O.S.; Neustroev, K.N. Biochemical characterization of Aspergillus awamori exoinulinase: substrate binding characteristics and regioselectivity of hydrolysis (2003), Biochim. Biophys. Acta, 1650, 22-29.
[Moriyama 2002] Moriyama, S.; Akimoto, H.; Suetsugu, N.; Kawasaki, S.; Nakamura, T.; Ohta, K. Purification and properties of an extracellular exoinulinase from Penicillium sp. strain TN-88 and sequence analysis of the encoding gene (2002), Biosci. Biotechnol. Biochem., 66, 1887-1896.
[Jing 2003] Jing, W.; Zhengyu, J.; Bo, J.; Xueming, X. Separation and identification of exo- and endoinulinase from Aspergillus ficuum (2003), Curr. Microbiol., 47, 109-112.
[Hamdy 2002] Hamdy, H.S. Purification and some important characters of extracellular inulinase of Alternaria alternata (Fr.) Keissler (2002), Indian J. Exp. Biol., 40, 1393-1398.
[Van den Ende 2000] Van den Ende, W.; Michiels, A.; De Roover, J.; Verhaert, P.; Van Laere, A. Cloning and functional analysis of chicory root fructan1-exohydrolase I (1-FEH I): a vacuolar enzyme derived from a cell-wall invertase ancestor? Mass fingerprint of the 1-FEH I enzyme (2000), Plant J., 24, 447-456.
[Van den Ende 2003] Van den Ende, W.; De Coninck, B.; Clerens, S.; Vergauwen, R.; Van Laere, A. Unexpected presence of fructan 6-exohydrolases (6-FEHs) in non-fructan plants: characterization, cloning, mass mapping and functional analysis of a novel 'cell-wall invertase-like' specific 6-FEH from sugar beet (Beta vulgaris L.) (2003), Plant J., 36, 697-710.
[Van den Ende 2001] Van den Ende, W.; Michiels, A.; Van Wonterghem, D.; Clerens, S.P.; De Roover, J.; Van Laere, A.J. Defoliation induces fructan 1-exohydrolase II in witloof chicory roots. Cloning and purification of two isoforms, fructan 1-exohydrolase IIa and fructan 1-exohydrolase IIb. Mass fingerprint of the fructan 1-exohydrolase II enzymes (2001), Plant Physiol., 126, 1186-1195.
[Van Den Ende 2003] Van Den Ende, W.; Clerens, S.; Vergauwen, R.; Van Riet, L.; Van Laere, A.; Yoshida, M.; Kawakami, A. Fructan 1-exohydrolases. beta-(2,1)-trimmers during graminan biosynthesis in stems of wheat? Purification, characterization, mass mapping, and cloning of two fructan 1-exohydrolase isoforms (2003), Plant Physiol., 131, 621-631.
[Zhang 2004] Zhang, L.; Zhao, C.; Zhu, D.; Ohta, Y.; Wang, Y. Purification and characterization of inulinase from Aspergillus niger AF10 expressed in Pichia pastoris (2004), Protein Expr. Purif., 35, 272-275.
[Paludan-Muller 2002] Paludan-Muller, C.; Gram, L.; Rattray, F.P. Purification and characterisation of an extracellular fructan beta-fructosidase from a Lactobacillus pentosus strain isolated from fermented fish (2002), Syst. Appl. Microbiol., 25, 13-20.
[Uzunova 2001] Uzunova, K.; Vassileva, A.; Kambourova, M.; Ivanova, V.; Spasova, D.; Mandeva, R.; Derekova, A.; Tonkova, A. Production and properties of a bacterial thermostable exo-inulinase (2001), Z. Naturforsch. C, 56, 1022-1028.
[Verhaest 2005] Verhaest, M.; Ende, W.V.; Roy, K.L.; De Ranter, C.J.; Laere, A.V.; Rabijns, A. X-ray diffraction structure of a plant glycosyl hydrolase family 32 protein: fructan 1-exohydrolase IIa of Cichorium intybus (2005), Plant J., 41, 400-411.
[Kawakami 2005] Kawakami, A.; Yoshida, M.; Van den Ende, W. Molecular cloning and functional analysis of a novel 6&1-FEH from wheat (Triticum aestivum L.) preferentially degrading small graminans like bifurcose (2005), Gene, 358, 93-101.
[Van Riet 2006] Van Riet, L.; Nagaraj, V.; Van den Ende, W.; Clerens, S.; Wiemken, A.; van Laere, A. Purification, cloning and functional characterization of a fructan 6-exohydrolase from wheat (Triticum aestivum L.) (2006), J. Exp. Bot., 57, 213-223.
[Nagem 2004] Nagem, R.A.; Rojas, A.L.; Golubev, A.M.; Korneeva, O.S.; Eneyskaya, E.V.; Kulminskaya, A.A.; Neustroev, K.N.; Polikarpov, I. Crystal structure of exo-inulinase from Aspergillus awamori: the enzyme fold and structural determinants of substrate recognition (2004), J. Mol. Biol., 344, 471-480.
[Portes 2006] Portes, M.T.; Carvalho, M.A. Spatial distribution of fructans and fructan metabolizing enzymes in rhizophores of Vernonia herbacea (Vell.) Rusby (Asteraceae) in different developmental phases (2006), Plant Sci., 170, 624-633.
[Singh 2007a] Singh, R.S.; Sooch, B.S.; Puri, M. Optimization of medium and process parameters for the production of inulinase from a newly isolated Kluyveromyces marxianus YS-1 (2007), Biores. Technol., 98, 2518-2525.
[Singh 2008] Singh, R.S.; Bhermi, H.K. Production of extracellular exoinulinase from Kluyveromyces marxianus YS-1 using root tubers of Asparagus officinalis (2008), Biores. Technol., 99, 7418-7423.
[Moriyama 2006] Moriyama, S.; Muguruma, M.; Ohta, K. Quantitative expression analysis of inulinase gene cluster of Penicillium sp. strain TN-88 (2006), J. Biosci. Bioeng., 101, 277-279.
[Moriyama 2007] Moriyama, S.; Ohta, K. Functional characterization and evolutionary implication of the internal 157-amino-acid sequence of an exoinulinase from Penicillium sp. strain TN-88 (2007), J. Biosci. Bioeng., 103, 293-297.
[Lothier 2007] Lothier, J.; Lasseur, B.; Le Roy, K.; Van Laere, A.; Prudhomme, M.P.; Barre, P.; Van den Ende, W.; Morvan-Bertrand, A. Cloning, gene mapping, and functional analysis of a fructan 1-exohydrolase (1-FEH) from Lolium perenne implicated in fructan synthesis rather than in fructan mobilization (2007), J. Exp. Bot., 58, 1969-1983.
[Narai-Kanayama 2007] Narai-Kanayama, A.; Tokita, N.; Aso, K. Dependence of fructooligosaccharide content on activity of fructooligosaccharide-metabolizing enzymes in yacon (Smallanthus sonchifolius) tuberous roots during storage (2007), J. Food Sci., 72, S381-S387.
[Gong 2007] Gong, F.; Sheng, J.; Chi, Z.; Li, J. Inulinase production by a marine yeast Pichia guilliermondii and inulin hydrolysis by the crude inulinase (2007), J. Ind. Microbiol. Biotechnol., 34, 179-185.
[Singh 2007b] Singh, R.S.; Dhaliwal, R.; Puri, M. Partial purification and characterization of exoinulinase from Kluyveromyces marxianus YS-1 for preparation of high-fructose syrup (2007), J. Microbiol. Biotechnol., 17, 733-738.
[Gao 2007] Gao, L.; Chi, Z.; Sheng, J.; Wang, L.; Li, J.; Gong, F. Inulinase-producing marine yeasts: evaluation of their diversity and inulin hydrolysis by their crude enzymes (2007), Microb. Ecol., 54, 722-729.
[Pessoni 2007] Pessoni, R.A.; Braga, M.R.; Figueiredo-Ribeiro, R.d.e.C. Purification and properties of exo-inulinases from Penicillium janczewskii growing on distinct carbon sources (2007), Mycologia, 99, 493-503.
[Verhaest 2007] Verhaest, M.; Lammens, W.; Le Roy, K.; De Ranter, C.J.; Van Laere, A.; Rabijns, A.; Van den Ende, W. Insights into the fine architecture of the active site of chicory fructan 1-exohydrolase: 1-kestose as substrate vs sucrose as inhibitor (2007), New Phytol., 174, 90-100.
[Le Roy 2007a] Le Roy, K.; Verhaest, M.; Rabijns, A.; Clerens, S.; Van Laere, A.; Van den Ende, W. N-glycosylation affects substrate specificity of chicory fructan 1-exohydrolase: evidence for the presence of an inulin binding cleft (2007), New Phytol., 176, 317-324.
[Le Roy 2008] Le Roy, K.; Lammens, W.; Van Laere, A.; Van den Ende, W. Influencing the binding configuration of sucrose in the active sites of chicory fructan 1-exohydrolase and sugar beet fructan 6-exohydrolase (2008), New Phytol., 178, 572-580.
[Le Roy 2007b] Le Roy, K.; Lammens, W.; Verhaest, M.; De Coninck, B.; Rabijns, A.; Van Laere, A.; Van den Ende, W. Unraveling the difference between invertases and fructan exohydrolases: a single amino acid (Asp-239) substitution transforms Arabidopsis cell wall invertase1 into a fructan 1-exohydrolase (2007), Plant Physiol., 145, 616-625.
[Sheng 2008] Sheng, J.; Chi, Z.; Gong, F.; Li, J. Purification and Characterization of Extracellular Inulinase from a Marine Yeast Cryptococcus aureus G7a and Inulin Hydrolysis by the Purified Inulinase (2008), Appl. Biochem. Biotechnol., 144, 111-121.
[Mutanda 2009] Mutanda, T.; Wilhelmi, B.; Whiteley, C.G. Controlled production of fructose by an exoinulinase from Aspergillus ficuum (2009), Appl. Biochem. Biotechnol., 159, 65-77.
[Zhang 2009] Zhang, J.; Dell, B.; Conocono, E.; Waters, I.; Setter, T.; Appels, R. Water deficits in wheat: Fructan exohydrolase (1-FEH) mRNA expression and relationship to soluble carbohydrate concentrations in two varieties (2009), New Phytol., 181, 843-850.
[Martel 2011] Martel, C.M.; Parker, J.E.; Jackson, C.J.; Warrilow, A.G.; Rolley, N.; Greig, C.; Morris, S.M.; Donnison, I.S.; Kelly, D.E.; Kelly, S.L. Expression of bacterial levanase in yeast enables simultaneous saccharification and fermentation of grass juice to bioethanol (2011), Biores. Technol., 102, 1503-1508.
[Arrizon 2011] Arrizon, J.; Morel, S.; Gschaedler, A.; Monsan, P. Purification and substrate specificities of a fructanase from Kluyveromyces marxianus isolated from the fermentation process of Mezcal (2011), Biores. Technol., 102, 3298-3303.
[Ueno 2011] Ueno, K.; Ishiguro, Y.; Yoshida, M.; Onodera, S.; Shiomi, N. Cloning and functional characterization of a fructan 1-exohydrolase (1-FEH) in edible burdock (Arctium lappa L.) (2011), Chem. Cent. J., 5, 16.
[Tamura 2011] Tamura, K.I.; Sanada, Y.; Tase, K.; Komatsu, T.; Yoshida, M. Pp6-FEH1 encodes an enzyme for degradation of highly polymerized levan and is transcriptionally induced by defoliation in timothy (Phleum pratense L.) (2011), J. Exp. Bot., 62, 3421-3431.
[Kawakami 2012] Kawakami, A.; Yoshida, M. Graminan breakdown by fructan exohydrolase induced in winter wheat inoculated with snow mold (2012), J. Plant Physiol., 169, 294-302.
[Martinez 2014] Martinez, D.; Cutino-Avila, B.; Perez, E.R.; Menendez, C.; Hernandez, L.; Del Monte-Martinez, A. A thermostable exo-beta-fructosidase immobilised through rational design (2014), Food Chem., 145, 826-831.
[Lothier 2014] Lothier, J.; Van Laere, A.; Prudhomme, M.P.; Van den Ende, W.; Morvan-Bertrand, A. Cloning and characterization of a novel fructan 6-exohydrolase strongly inhibited by sucrose in Lolium perenne (2014), Planta, 240, 629-643.
[Shi 2019] Shi, Q.; Hou, Y.; Xu, Y.; Moerkeberg Krogh, K.B.R.; Tenkanen, M. Enzymatic analysis of levan produced by lactic acid bacteria in fermented doughs (2019), Carbohydr. Polym., 208, 285-293 .
[Gasperl 2015] Gasperl, A.; Morvan-Bertrand, A.; Prudhomme, M.P.; van der Graaff, E.; Roitsch, T. A simple and fast kinetic assay for the determination of fructan exohydrolase activity in perennial ryegrass (Lolium perenne L.) (2015), Front. Plant Sci., 6, 1154 .
[Xu 2015] Xu, H.; Liang, M.; Xu, L.; Li, H.; Zhang, X.; Kang, J.; Zhao, Q.; Zhao, H. Cloning and functional characterization of two abiotic stress-responsive Jerusalem artichoke (Helianthus tuberosus) fructan 1-exohydrolases (1-FEHs) (2015), Plant Mol. Biol., 87, 81-98 .
[Zhan 2018] Zhan, W.; Jin, L.; Jiao, J.; Zhang, X.; Zhang, Y.; Zhao, H.; Liang, M. Expression and purification of plant fructan exohydrolases and their potential applications in fructose production (2018), Int. J. Biol. Macromol., 108, 9-17 .
[Ueno 2018] Ueno, K.; Sonoda, T.; Yoshida, M.; Shiomi, N.; Onodera, S. Purification, characterization, and functional analysis of a novel 6G&1-FEH mainly hydrolyzing neokestose from Asparagus (2018), J. Exp. Bot., 69, 4295-4308 .
[Meguro-Maoka 2016] Meguro-Maoka, A.; Yoshida, M. Analysis of seasonal expression levels of wheat fructan exohydrolase (FEH) genes regulating fructan metabolism involved in wintering ability (2016), J. Plant Physiol., 191, 54-62 .